Pyridoxal 5′-phosphate biosynhesis pathway
Essential Metabolic Routes as a Way to ESKAPE From Antibiotic Resistance. Angélica Luana C. Barra, et al. Front Public Health. 2020;8:26. PMC7093009, F2

Pyridoxal 5′-phosphate biosynhesis pathway. The enzymes Pdx1 and Pdx2 are simultaneously necessary to synthesize PLP.

Text mining of the figure suggests these Homo sapiens genes: PDX1
